Relations of Homo sapiens RBMX in PhosphoSitePlus, through Pathway Commons

RBMX has its phosphorylation controlled by AURKB [PMID 18220336, 18669648, 19276368, 19664995, 20068231, 20164059 and 16 more]; CDKL5 [PMID 19651622, 21406692, 21983960, 22496350, 22617229, 23186163 and 5 more]; MAP3K7 [PMID 21406692, 27482120].